QARS1 (Homo sapiens): relations recorded in Comparative Toxicogenomics Database
This database curates links between chemicals and genes. Its gene-to-gene pairs are inferred by rule, often only because both genes are linked to the same chemical, so the cited papers may not show a direct effect.

QARS1 has its state changed by OGA.
QARS1 is affected by 2,2',4,4'-Tetrabromodiphenyl ether [PMID 31675489]; 2,3,7,8-tetrachlorodibenzodioxine [PMID 11489354, 19465110]; 2-amino-14,16-dimethyloctadecan-3-ol [PMID 32044396]; Aflatoxin B2 alpha [PMID 30157460]; Bisphenol B [PMID 34186270]; FR900359 [PMID 37730182]; Glyphosate [PMID 35377194]; N(alpha)-methyl-L-tryptophan [PMID 31054353]; acrolein [PMID 32699268]; acrylamide [PMID 32763439]; all-trans-retinoic acid [PMID 17218384]; alpha-pinene [PMID 32699268]; benzo[e]pyrene [PMID 30157460]; bisphenol A [PMID 21786754, 30903817, 34186270]; bisphenol F [PMID 34186270]; chloropicrin [PMID 26352163]; cisplatin [PMID 21151649, 27392435]; enzyme inhibitor [PMID 23301498]; ivermectin [PMID 32959892]; lead(0) [PMID 28903495]; methapyrilene [PMID 30157460]; okadaic acid [PMID 22788371]; ozone [PMID 32699268]; perfluorohexanesulfonic acid [PMID 25812627]; perfluorononanoic acid [PMID 25812627].
QARS1 is affected by perfluorooctane-1-sulfonic acid [PMID 25812627]; perfluorooctanoic acid [PMID 25812627]; pinostrobin [PMID 37777166]; ribonucleotide; valproic acid [PMID 23179753, 25979313, 29154799]; volatile organic compound [PMID 32699268].